TRAF2-MALT1 complex

Organism: Homo sapiens

Subunits
Mucosa-associated lymphoid tissue lymphoma translocation protein 1 (MALT1, UniProt Q9UDY8), EC 3.4.22.-. Enhances BCL10-induced activation of NF-kappa-B. Involved in nuclear export of BCL10. Binds to TRAF6, inducing TRAF6 oligomerization and activation of its ligase activity. Has ubiquitin ligase activity. MALT1-dependent BCL10 cleavage plays an important role in T-cell antigen receptor-induced integrin adhesion.
TNF receptor-associated factor 2 (TRAF2, UniProt Q12933), EC 6.3.2.-. Regulates activation of NF-kappa-B and JNK and plays a central role in the regulation of cell survival and apoptosis. Required for normal antibody isotype switching from IgM to IgG. Has E3 ubiquitin-protein ligase activity and promotes 'Lys-63'-linked ubiquitination of target proteins, such as BIRC3, RIPK1 and TICAM1. Is an essential constituent of several E3 ubiquitin-protein ligase complexes, where it promotes the ubiquitination of target proteins by bringing them into contact with other E3 ubiquitin ligases. Regulates BIRC2 and BIRC3 protein levels by inhibiting their autoubiquitination and subsequent degradation; this does not depend on the TRAF2 RING-type zinc finger domain. Plays a role in mediating activation of NF-kappa-B by EIF2AK2/PKR. In complex with BIRC2 or BIRC3, promotes ubiquitination of IKBKE.